Galactosylated-N-Glycan (cpd36508) in ModelSEED biochemistry

formula C94H155N8O67R2, charge 1; SMILES *[NH2+][C@@H](CC(=O)N[C@@H]1O[C@H](CO)[C@@H](O[C@@H]2O[C@H](CO)[C@@H](O[C@@H]3O[C@H](CO[C@H]4O[C@H](CO[C@H]5O[C@H](CO)[C@@H](O[C@@H]6O[C@H](CO)[C@H](O)[C@H](O)[C@H]6O)[C@H](O)[C@H]5NC(C)=O)[C@@H](O)[C@H](O)[C@@H]4O[C@H]4O[C@H](CO)[C@@H](O[C@@H]5O[C@H](CO)[C@H](O)[C@H](O)[C@H]5O)[C@H](O)[C@H]4NC(C)=O)[C@@H](O)[C@H](O[C@H]4O[C@H](CO)[C@@H](O[C@H]5O[C@H](CO)[C@@H](O[C@@H]6O[C@H](CO)[C@H](O)[C@H](O)[C@H]6O)[C@H](O)[C@H]5NC(C)=O)[C@H](O)[C@@H]4O[C@@H]4O[C@H](CO)[C@@H](O[C@@H]5O[C@H](CO)[C@H](O)[C@H](O)[C@H]5O)[C@H](O)[C@H]4NC(C)=O)[C@@H]3O)[C@H](O)[C@H]2NC(C)=O)[C@H](O)[C@H]1NC(C)=O)C(*)=O

Synonyms: a {beta-D-Gal-(1->4)-beta-D-GlcNAc-(1->2)-[beta-D-Gal-(1->4)-beta-D-GlcNAc-(1->4)]-alpha-D-Man-(1->3)-[beta-D-Gal-(1->4)-beta-D-GlcNAc-(1->2)-[beta-D-Gal-(1->4)-beta-D-GlcNAc-(1->6)]-alpha-D-Man-(1->6)]-beta-D-Man-(1->4)-beta-D-GlcNAc-(1->4)-beta-D-GlcNAc}-N-Asn-[protein]

MetaCyc Galactosylated-N-Glycan

Formed in:
- 4 UDP-D-galactopyranose + 24-26-N-linked-Glycan <=> 4 UDP + 4 H+ + Galactosylated-N-Glycan (rxn48414)
Consumed in:
- CMP-N-acetylneuraminate + Galactosylated-N-Glycan <=> CMP + H+ + 13-Sial-Gal-N-glycans (rxn42180)